4-hydroxy-beta,beta-carotene (cpd34415) in ModelSEED biochemistry

formula C40H56O, charge 0, mass 552.882; SMILES CC1=C(/C=C/C(C)=C/C=C/C(C)=C/C=C/C=C(C)/C=C/C=C(C)/C=C/C2=C(C)C(O)CCC2(C)C)C(C)(C)CCC1; InChIKey JCRCKXUPYKELBT-QQGJMDNJSA-N

Synonyms: 4-hydroxy-all-trans-beta-carotene; 4-hydroxy-beta-carotene; beta,beta-caroten-4-ol; beta-caroten-4-ol; isocryptoxanthin

MetaCyc CPD-17650; ChEBI 140677

Formed in:
- O2 + beta-Carotene + Donor-H2 <=> H2O + Acceptor + 4-hydroxy-beta,beta-carotene (rxn43675)
- O2 + 2 H+ + beta-Carotene + Donor-H2 <=> H2O + Sulfur-Acceptors + 4-hydroxy-beta,beta-carotene (rxn54145)
Consumed in:
- O2 + Donor-H2 + 4-hydroxy-beta,beta-carotene <=> H2O + Acceptor + 4,4-dihydroxy-beta,beta-carotene (rxn41570)
- O2 + 2 H+ + 2 Reduced-ferredoxins + 4-hydroxy-beta,beta-carotene <=> H2O + 4,4'-dihydro-beta,beta-carotene + 2 Oxidized-ferredoxins (rxn44383)
- O2 + 2 H+ + Donor-H2 + 4-hydroxy-beta,beta-carotene <=> H2O + Sulfur-Acceptors + 4,4-dihydroxy-beta,beta-carotene (rxn54146)